(3R)-3-hydroxyhexanoyl-[acyl-carrier-protein] hydro-lyase
KEGG reaction R04954

## Equation
(3R)-3-Hydroxyhexanoyl-[acyl-carrier protein] <=> trans-Hex-2-enoyl-[acp] + H2O

## Compounds
* H2O (C00001, H2O)
* (3R)-3-Hydroxyhexanoyl-[acyl-carrier protein] (C05747, C6H11O2SR)
* trans-Hex-2-enoyl-[acp] (C05748, C6H9OSR)

## Substrate-product pairs
* (3R)-3-Hydroxyhexanoyl-[acyl-carrier protein] / trans-Hex-2-enoyl-[acp] (RC01095)

## Pathways
* Fatty acid biosynthesis (map00061)
* Metabolic pathways (map01100)
* Fatty acid metabolism (map01212)

## Modules
* Fatty acid biosynthesis, elongation (M00083)

## Enzymes
* fatty-acid synthase system (EC 2.3.1.85)
* fatty-acyl-CoA synthase system (EC 2.3.1.86)
* 3-hydroxyacyl-[acyl-carrier-protein] dehydratase (EC 4.2.1.59)
* (EC 2.3.1.-)
* (EC 4.2.1.-)

## Orthologs
* fatty acid synthase, animal type (FASN, K00665): human FASN
* fatty acid synthase subunit beta, fungi type (FAS1, K00668): budding yeast FAS1
* 3-hydroxyacyl-[acyl-carrier protein] dehydratase / trans-2-decenoyl-[acyl-carrier protein] isomerase (fabA, K01716): E. coli fabA
* 3-hydroxyacyl-[acyl-carrier-protein] dehydratase (fabZ, K02372): Arabidopsis AT2G22230, AT5G10160; E. coli fabZ
* fatty acid synthase, bacteria type (fas, K11533)
* UDP-3-O-[3-hydroxymyristoyl] N-acetylglucosamine deacetylase / 3-hydroxyacyl-[acyl-carrier-protein] dehydratase (lpxC-fabZ, K16363)
* 3-hydroxyacyl-thioester dehydratase, animal type (HTD2, K22540): human HTD2
* 3-hydroxyacyl-thioester dehydratase, fungi type (HTD2, K22541): budding yeast HTD2

## Cross-references
* RHEA: 41811 41831

## References
* Kastaniotis AJ et al. Mitochondrial fatty acid synthesis, fatty acids and mitochondrial physiology. Biochim Biophys Acta Mol Cell Biol Lipids 1862:39-48 (2017) PMID:27553474
